Organism: Homo sapiens
Source: UniProt keyword, keyword

Members (26):
- ITGA1, ITGA10, ITGA11, ITGA2, ITGA2B, ITGA3, ITGA4, ITGA5, ITGA6, ITGA7, ITGA8, ITGA9, ITGAD, ITGAE, ITGAL, ITGAM, ITGAV, ITGAX, ITGB1, ITGB2, ITGB3, ITGB4, ITGB5, ITGB6, ITGB7, ITGB8

Category: Integrin